One lipid class (a kind of Sphingomyelin), from SwissLipids.
SMILES: CC(C)CCCCCCCCCC[C@@H](O)[C@@H](O)[C@H](COP([O-])(=O)OCC[N+](C)(C)C)NC([*])=O

Name of this entry: Sphingomyelin (iso-t17:0).